Ortholog: toxin coregulated pilus biosynthesis protein J
KEGG ortholog K10966
Symbol: tcpJ
EC: 3.4.23.43, 2.1.1.-

Modules:
Vibrio cholerae pathogenicity signature, toxin coregulated pilus (M00852)

Functional classification:
KEGG Orthology (KO) > Brite Hierarchies > Protein families: metabolism > Peptidases and inhibitors
KEGG Orthology (KO) > Brite Hierarchies > Protein families: signaling and cellular processes > Secretion system
Enzymes > 3. Hydrolases > 3.4  Acting on peptide bonds (peptidases) > 3.4.23  Aspartic endopeptidases > 3.4.23.43  prepilin peptidase
Peptidases and inhibitors > Aspartic peptidases > Family A24: type IV prepilin peptidase family
Secretion system > Type II secretion system > Toxin co-regulated pilus biosynthesis protein

Cross-references:
COG: COG1989

References:
Ogierman MA and Manning PA. TCP pilus biosynthesis in Vibrio cholerae O1: gene sequence of tcpC encoding an outer membrane lipoprotein. FEMS Microbiol Lett 76:179-84 (1992) PMID:1358749
LaPointe CF and Taylor RK. The type 4 prepilin peptidases comprise a novel family of aspartic acid proteases. J Biol Chem 275:1502-10 (2000) doi:10.1074/jbc.275.2.1502
